Caption: The scheme shows the toxin biosynthesis pathway as well as significantly altered genes and biological processes within a cell cycle. The revised toxin biosynthesis pathway is shown in the blue dotted line box (cited and modified from previous reports [,,]). All of the identified sxt genes are labeled with solid circles: the blue circles show the sxt genes with significant variations of expression within the cell cycle; the grey circles represent the sxt genes without exact functions in toxin biosynthesis of dinoflagellates. The alterations of genes and pathways indicated a translational or post-translational regulation of toxin biosynthesis in A. catenella. The abbreviations are: SAM: S-adenosyl-methionine; SAH: S-adenosyl-homocysteine; FAB: fatty acid biosynthesis.
Paper: Whole Transcriptomic Analysis Provides Insights into Molecular Mechanisms for Toxin Biosynthesis in a Toxic Dinoflagellate Alexandrium catenella (ACHK-T). Yong Zhang, et al. Toxins (Basel). 2017 Jul;9(7):213. PMC5535160, F4
Pathway figure: The scheme shows the toxin biosynthesis pathway as well as significantly altered genes and biological processes within a cell cycle
